Ortholog: Varicellovirus deoxyribonuclease
KEGG ortholog K27479
Symbol: UL12
